Mep1b (MGI:MGI:96964)
GO-CAM causal activity model. Organism: Mus musculus.

Other statements:
- Mep1b (located in membrane (part of metanephros; part of brush border epithelial cell)) [PMID 8407940]